Receptor: LPAR6
Organism: Homo sapiens
Protein name: Lysophosphatidic acid receptor 6

Ligands in cell-cell communication lists:
ADP: listed by MetaLinksDB; metabolite activation; score 900
AGT (Angiotensinogen): listed by NicheNet v1; predicted
AVP (Vasopressin-neurophysin 2-copeptin): listed by NicheNet v1; predicted
Adenosine triphosphate: listed by MetaLinksDB; metabolite activation; score 900
CCK (Cholecystokinin): listed by NicheNet v1; predicted
EDN1 (Endothelin-1): listed by NicheNet v1; predicted
EDN2 (Endothelin-2): listed by NicheNet v1; predicted
EDN3 (Endothelin-3): listed by NicheNet v1; predicted
ENPP2 (Autotaxin): listed by Pavlicev 2017
F2 (Prothrombin): listed by NicheNet v1; predicted
GAST (Gastrin): listed by NicheNet v1; predicted
GCG (Pro-glucagon): listed by NicheNet v1; predicted
GHRL (Appetite-regulating hormone): listed by NicheNet v1; predicted
GNRH1 (Progonadoliberin-1): listed by NicheNet v1; predicted
GRP (Gastrin-releasing peptide): listed by NicheNet v1; predicted
HCRT (Hypocretin neuropeptide precursor): listed by NicheNet v1; predicted
LysoPA(16:0/0:0): listed by MetaLinksDB; metabolite binding; score 270
LysoPA(18:1(9Z)/0:0): listed by MetaLinksDB; metabolite activation
NMB (Neuromedin-B): listed by NicheNet v1; predicted
NPFF (Pro-FMRFamide-related neuropeptide FF): listed by NicheNet v1; predicted
NTS (Neurotensin/neuromedin N): listed by NicheNet v1; predicted
OXT (Oxytocin-neurophysin 1 proprotein): listed by NicheNet v1; predicted
PMCH (Pro-MCH): listed by NicheNet v1; predicted
PROK1 (Prokineticin-1): listed by NicheNet v1; predicted
QRFP (Orexigenic neuropeptide QRFP): listed by NicheNet v1; predicted
SAA1 (Serum amyloid A-1 protein): listed by NicheNet v1; predicted
TRH (Pro-thyrotropin-releasing hormone): listed by NicheNet v1; predicted
UTS2 (Urotensin-2): listed by NicheNet v1; predicted
UTS2B (Urotensin-2B): listed by NicheNet v1; predicted
Uridine 5'-diphosphate: listed by MetaLinksDB; metabolite activation; score 908
Uridine triphosphate: listed by MetaLinksDB; metabolite activation; score 800
XCL1 (Lymphotactin): listed by NicheNet v1; predicted
XCL2 (Cytokine SCM-1 beta): listed by NicheNet v1; predicted